Transcription factor: ELK3 (ETS transcription factor ELK3)
Species: Homo sapiens
Database: HTRIdb
Content: experimentally verified transcription factor binding to human genes, grouped by technique and paper

Chromatin Immunoprecipitation, PMID 15548518 (1):
FOS
